CWC15: innate immunity interactions
Curated in InnateDB. Organism: Homo sapiens.

- APP interacts with CWC15 (physical association). protein array, PMID 21832049